2,4-Dichlorobenzoate: biotransformation pathway (enviPath, EAWAG-BBD)

2,4-Dichlorobenzoate is a key intermediate in the aerobic biodegradation of some of the 209 polychlorinated biphenyl (PCB) congeners. These are important environmental pollutants relatively resistance to biodegradation. This pathway includes 4-chlorobenzoate, an intermediate for preparation of dyes, fungicides, pharmaceuticals and other organic chemicals; and a preservative for adhesives and paints. It is based on [http://www.ncbi.nlm.nih.gov/pubmed/8626335|Romanov et al., 1996]; and [http://www.ncbi.nlm.nih.gov/pubmed/1853203|Scholten et al., 1991].